Compound: D-Apiose
KEGG compound C01488

[Properties]
  Formula: C5H10O5
  Exact mass: 150.0528
  Mol weight: 150.13

[Reactions]
  D-Apiitol + NAD+ <=> D-Apiose + NADH + H+ (R03577, EC 1.1.1.114)
  D-Apiose <=> Apulose (R12665, EC 5.3.1.36)

[Comment]
  D-Apiose (furanose)
  beta-D-Apiose

[Cross-references]
  CAS: 639-97-4
  PubChem: 4658
  ChEBI: 16689 27672
  J-GLOBAL: J17.019D
